Diagram of PD-1 expression on BTICs and signaling through NFKB
PD-1 independent of PD-L1 ligation promotes glioblastoma growth through the NFκB pathway. Reza Mirzaei, et al. Sci Adv. 2021 Nov;7(45):eabh2148. PMC8570610, F8

PD-1 is expressed on BTICs in resected clinical GBM specimens in situ and patient-derived BTICs in culture. Tumor-promoting effects of PD-1 in BTICs did not require interaction with PD-L1; thus, the therapeutic antibodies were unable to overcome the growth advantage of PD-1 in BTICs. Mice with intracranial Pdcd1 over- or underexpressing BTICs had shorter or longer survival, respectively. Mechanistically, phosphorylation of ITIM and ITSM motifs within the cytoplasmic tail of PD-1 recruited SHP-2 phosphatase and activated the NFκB pathway through IKKα/β in BTICs.
